HU 308
organism not stated, Comparative Toxicogenomics Database, MeSH C402416

Interactions in context:
- HU 308 binds to and results in increased activity of CNR2 protein (PMID 21923175)
